Reaction: H+ + NADPH + O2 + 2alpha-Methyl-19-oxoandrost-4-ene-3,17-dione <-> H2O + NADP+ + Formate + 2-Methylestrone (SABIO-RK)
MetaNetX Reaction: MNXR129673

Homo sapiens: aromatase (EC 1.14.14.14), CYP19A1 (P11511). Source: Probing the active site of aromatase with 2-methyl-substituted androstenedione analogs (PMID 12906935).
  - NADPH + H+ + O2 + 2alpha-Methyl-19-oxoandrost-4-ene-3,17-dione => 2-Methylestrone + Formate + H2O + NADP+; tissue placenta; rate law Michaelis-Menten; pH 7.5, 37 °C; Km(2alpha-Methyl-19-oxoandrost-4-ene-3,17-dione) 3.33e-07 ± 3.8e-08 M, concentration(NADPH) 0.0002 M, concentration(2alpha-Methyl-19-oxoandrost-4-ene-3,17-dione) 0 to 2e-06 M, Vmax 3.283e-09 ± 2.5e-10 mol s^-1 g^-1